Ovalbumin (part 9 of 10)
Mus musculus, Comparative Toxicogenomics Database, MeSH D010047

- Ovalbumin results in increased leukocyte migration, in Nose (PMID 37195255)
- [bisphenol A affects the susceptibility to Ovalbumin] which results in decreased leukocyte migration involved in immune response, in Spleen (PMID 29737898)
- bisphenol A promotes the reaction [Ovalbumin results in increased leukocyte migration involved in immune response], in Mediastinum, Lymph Nodes (PMID 29737898)
- Ovalbumin results in increased leukocyte migration involved in immune response, in Mediastinum, Lymph Nodes (PMID 29737898)
- 3'-O-(4-benzoyl)benzoyladenosine 5'-triphosphate promotes the reaction [Ovalbumin results in increased leukocyte migration involved in inflammatory response], in Lung, Eosinophils (PMID 29545090)
- 3'-O-(4-benzoyl)benzoyladenosine 5'-triphosphate promotes the reaction [Ovalbumin results in increased leukocyte migration involved in inflammatory response], in Lung (PMID 29545090)
- Adenosine Triphosphate promotes the reaction [Ovalbumin results in increased leukocyte migration involved in inflammatory response], in Lung, Eosinophils (PMID 29545090)
- Adenosine Triphosphate promotes the reaction [Ovalbumin results in increased leukocyte migration involved in inflammatory response], in Lung (PMID 29545090)
- [[Air Pollutants results in increased abundance of Particulate Matter] which co-treated with Ovalbumin] results in increased leukocyte migration involved in inflammatory response, in Lung (PMID 36068749)
- [asarum oil results in increased abundance of Oils, Volatile] inhibits the reaction [[Ovalbumin co-treated with Particulate Matter] results in increased leukocyte migration involved in inflammatory response], in Lung (PMID 35335934)
- [asarum oil results in increased abundance of Oils, Volatile] inhibits the reaction [[[Ovalbumin co-treated with Particulate Matter] results in increased leukocyte migration involved in inflammatory response] which results in increased lymphocyte migration], in Lung, Lymphocytes (PMID 35335934)
- [asarum oil results in increased abundance of Oils, Volatile] inhibits the reaction [[[Ovalbumin co-treated with Particulate Matter] results in increased leukocyte migration involved in inflammatory response] which results in increased macrophage migration], in Lung, Macrophages (PMID 35335934)
- benzyloxycarbonyltyrosyl-valyl-alanyl-aspartic acid fluoromethyl ketone inhibits the reaction [Ovalbumin results in increased leukocyte migration involved in inflammatory response], in Lung (PMID 29545090)
- benzyloxycarbonyltyrosyl-valyl-alanyl-aspartic acid fluoromethyl ketone inhibits the reaction [Ovalbumin results in increased leukocyte migration involved in inflammatory response], in Lung, Eosinophils (PMID 29545090)
- benzyloxycarbonyltyrosyl-valyl-alanyl-aspartic acid fluoromethyl ketone inhibits the reaction [Ovalbumin results in increased leukocyte migration involved in inflammatory response], in Lung, Lymphocytes (PMID 29545090)
- benzyloxycarbonyltyrosyl-valyl-alanyl-aspartic acid fluoromethyl ketone promotes the reaction [Glyburide inhibits the reaction [Ovalbumin results in increased leukocyte migration involved in inflammatory response]], in Lung (PMID 29545090)
- coomassie Brilliant Blue inhibits the reaction [Ovalbumin results in increased leukocyte migration involved in inflammatory response], in Lung, Lymphocytes (PMID 29545090)
- [Curcumin co-treated with Dexamethasone] inhibits the reaction [[Ovalbumin co-treated with lipopolysaccharide, Escherichia coli O111 B4] results in increased leukocyte migration involved in inflammatory response], in Lung (PMID 34998855)
- Curcumin inhibits the reaction [[Ovalbumin co-treated with lipopolysaccharide, Escherichia coli O111 B4] results in increased leukocyte migration involved in inflammatory response], in Lung (PMID 34998855)
- [Dexamethasone co-treated with Curcumin] inhibits the reaction [[Ovalbumin co-treated with lipopolysaccharide, Escherichia coli O111 B4] results in increased leukocyte migration involved in inflammatory response], in Lung (PMID 34998855)
- Dexamethasone inhibits the reaction [[Ovalbumin co-treated with Aluminum Hydroxide] results in increased leukocyte migration involved in inflammatory response], in Lung (PMID 35481609)
- Dexamethasone inhibits the reaction [[Ovalbumin co-treated with lipopolysaccharide, Escherichia coli O111 B4] results in increased leukocyte migration involved in inflammatory response], in Lung (PMID 34998855)
- Dexamethasone inhibits the reaction [[Ovalbumin co-treated with Particulate Matter] results in increased leukocyte migration involved in inflammatory response], in Lung (PMID 35335934)
- Dexamethasone inhibits the reaction [[[Ovalbumin co-treated with Particulate Matter] results in increased leukocyte migration involved in inflammatory response] which results in increased lymphocyte migration], in Lung, Lymphocytes (PMID 35335934)
- Dexamethasone inhibits the reaction [[[Ovalbumin co-treated with Particulate Matter] results in increased leukocyte migration involved in inflammatory response] which results in increased macrophage migration], in Lung, Macrophages (PMID 35335934)
- Dexamethasone inhibits the reaction [[[Ovalbumin co-treated with Particulate Matter] results in increased leukocyte migration involved in inflammatory response] which results in increased neutrophil migration], in Lung, Neutrophils (PMID 35335934)
- Dexamethasone inhibits the reaction [Ovalbumin results in increased leukocyte migration involved in inflammatory response], in Lung (PMID 37004399)
- Dexamethasone inhibits the reaction [[Ovalbumin results in increased leukocyte migration involved in inflammatory response] which results in increased neutrophil migration], in Lung (PMID 37004399)
- [Dibutyl Phthalate co-treated with Ovalbumin] results in increased leukocyte migration involved in inflammatory response, in Skin (PMID 30551395)
- dioscin inhibits the reaction [[Ovalbumin co-treated with Aluminum Hydroxide] results in increased leukocyte migration involved in inflammatory response], in Lung (PMID 35481609)
- Glyburide inhibits the reaction [Ovalbumin results in increased leukocyte migration involved in inflammatory response], in Lung (PMID 29545090)
- Glyburide inhibits the reaction [Ovalbumin results in increased leukocyte migration involved in inflammatory response], in Lung, Eosinophils (PMID 29545090)
- Glyburide inhibits the reaction [Ovalbumin results in increased leukocyte migration involved in inflammatory response], in Lung, Neutrophils (PMID 29545090)
- Glyburide promotes the reaction [benzyloxycarbonyltyrosyl-valyl-alanyl-aspartic acid fluoromethyl ketone inhibits the reaction [Ovalbumin results in increased leukocyte migration involved in inflammatory response]], in Lung (PMID 29545090)
- [Ovalbumin co-treated with Aluminum Hydroxide] results in increased leukocyte migration involved in inflammatory response, in Lung (PMID 35481609)
- [Ovalbumin co-treated with aluminum sulfate] results in increased leukocyte migration involved in inflammatory response, in Lung (PMID 38754639)
- [Ovalbumin co-treated with lipopolysaccharide, Escherichia coli O111 B4] results in increased leukocyte migration involved in inflammatory response, in Lung (PMID 34998855)
- [Ovalbumin co-treated with Particulate Matter] results in increased leukocyte migration involved in inflammatory response, in Lung (PMID 35335934)
- [[Ovalbumin co-treated with Particulate Matter] results in increased leukocyte migration involved in inflammatory response] which results in increased lymphocyte migration, in Lung, Lymphocytes (PMID 35335934)
- [[Ovalbumin co-treated with Particulate Matter] results in increased leukocyte migration involved in inflammatory response] which results in increased macrophage migration, in Lung, Macrophages (PMID 35335934)
- [[Ovalbumin co-treated with Particulate Matter] results in increased leukocyte migration involved in inflammatory response] which results in increased neutrophil migration, in Lung, Neutrophils (PMID 35335934)
- Ovalbumin results in increased leukocyte migration involved in inflammatory response, in Lung (PMID 29545090, 30969813, 32725971)
- Ovalbumin results in increased leukocyte migration involved in inflammatory response, in Lung, Eosinophils (PMID 29545090)
- Ovalbumin results in increased leukocyte migration involved in inflammatory response, in Lung, Lymphocytes (PMID 29545090)
- Ovalbumin results in increased leukocyte migration involved in inflammatory response, in Lung, Neutrophils (PMID 29545090)
- [Ovalbumin results in increased leukocyte migration involved in inflammatory response] which results in increased lymphocyte migration, in Lung (PMID 37004399)
- [Ovalbumin results in increased leukocyte migration involved in inflammatory response] which results in increased macrophage migration, in Lung (PMID 32725971)
- [Ovalbumin results in increased leukocyte migration involved in inflammatory response] which results in increased neutrophil migration, in Lung (PMID 37004399)
- Particulate Matter promotes the reaction [Ovalbumin results in increased leukocyte migration involved in inflammatory response], in Lung (PMID 30969813)
- Particulate Matter promotes the reaction [[Ovalbumin results in increased leukocyte migration involved in inflammatory response] which results in increased macrophage migration], in Lung (PMID 32725971)
- syringin inhibits the reaction [Ovalbumin results in increased leukocyte migration involved in inflammatory response], in Lung (PMID 33146439)
- TLR2 protein affects the reaction [[Ovalbumin co-treated with aluminum sulfate] results in increased leukocyte migration involved in inflammatory response], in Lung (PMID 38754639)
- TLR2 protein affects the reaction [U 0126 inhibits the reaction [[Ovalbumin co-treated with aluminum sulfate] results in increased leukocyte migration involved in inflammatory response]], in Lung (PMID 38754639)
- U 0126 inhibits the reaction [[Ovalbumin co-treated with aluminum sulfate] results in increased leukocyte migration involved in inflammatory response], in Lung (PMID 38754639)
- yupingfeng inhibits the reaction [Ovalbumin results in increased leukocyte migration involved in inflammatory response], in Lung (PMID 37004399)
- yupingfeng inhibits the reaction [[Ovalbumin results in increased leukocyte migration involved in inflammatory response] which results in increased neutrophil migration], in Lung (PMID 37004399)
- [alpha-Tocopherol co-treated with SB 239063] inhibits the reaction [[Ovalbumin co-treated with Ozone] results in increased lipid catabolic process], in Lung (PMID 29284473)
- Ovalbumin affects lipid catabolic process, in Lung (PMID 33146439)
- [Ovalbumin affects lipid catabolic process] which results in increased abundance of Malondialdehyde, in Lung (PMID 33146439)
- [Ovalbumin co-treated with Ozone] results in increased lipid catabolic process, in Lung (PMID 29284473)
- Ovalbumin results in increased lipid catabolic process, in Lung (PMID 25287866)
- [Ozone co-treated with Ovalbumin] results in increased lipid catabolic process, in Lung (PMID 29499403)
- Ozone promotes the reaction [Ovalbumin results in increased lipid catabolic process], in Lung (PMID 25287866)
- syringin inhibits the reaction [[Ovalbumin affects lipid catabolic process] which results in increased abundance of Malondialdehyde], in Lung (PMID 33146439)
- [asarum oil results in increased abundance of Oils, Volatile] inhibits the reaction [[Ovalbumin co-treated with Particulate Matter] results in increased lung goblet cell differentiation], in Lung, Epithelium, Goblet Cells (PMID 35335934)
- [asarum oil results in increased abundance of Oils, Volatile] inhibits the reaction [[Ovalbumin co-treated with Particulate Matter] results in increased lung goblet cell differentiation], in Trachea, Epithelium, Goblet Cells (PMID 35335934)
- [Curcumin co-treated with Dexamethasone] inhibits the reaction [[Ovalbumin co-treated with lipopolysaccharide, Escherichia coli O111 B4] results in increased lung goblet cell differentiation], in Lung, Bronchi (PMID 34998855)
- Curcumin inhibits the reaction [[Ovalbumin co-treated with lipopolysaccharide, Escherichia coli O111 B4] results in increased lung goblet cell differentiation], in Lung, Bronchi (PMID 34998855)
- Dexamethasone inhibits the reaction [[Ovalbumin co-treated with lipopolysaccharide, Escherichia coli O111 B4] results in increased lung goblet cell differentiation], in Lung, Bronchi (PMID 34998855)
- Dexamethasone inhibits the reaction [[Ovalbumin co-treated with Particulate Matter] results in increased lung goblet cell differentiation], in Lung, Epithelium, Goblet Cells (PMID 35335934)
- Dexamethasone inhibits the reaction [[Ovalbumin co-treated with Particulate Matter] results in increased lung goblet cell differentiation], in Trachea, Epithelium, Goblet Cells (PMID 35335934)
- [Ovalbumin co-treated with lipopolysaccharide, Escherichia coli O111 B4] results in increased lung goblet cell differentiation, in Lung, Bronchi (PMID 34998855)
- [Ovalbumin co-treated with Particulate Matter] results in increased lung goblet cell differentiation, in Lung, Epithelium, Goblet Cells (PMID 35335934)
- [Ovalbumin co-treated with Particulate Matter] results in increased lung goblet cell differentiation, in Trachea, Epithelium, Goblet Cells (PMID 35335934)
- MYD88 gene mutant form inhibits the reaction [[Ovalbumin co-treated with Dust] results in increased lymphocyte chemotaxis], in Lung (PMID 26882889)
- [Ovalbumin co-treated with Dust] results in increased lymphocyte chemotaxis, in Lung (PMID 26882889)
- Polymyxin B inhibits the reaction [[Ovalbumin co-treated with Dust] results in increased lymphocyte chemotaxis], in Lung (PMID 26882889)
- [[Air Pollutants results in increased abundance of Particulate Matter] which co-treated with Ovalbumin] results in increased lymphocyte migration, in Lung (PMID 36068749)
- Dexamethasone inhibits the reaction [[Ovalbumin co-treated with Particulate Matter] results in increased lymphocyte migration], in Lung, Lymphocytes (PMID 35335934)
- hydroxysafflor yellow A inhibits the reaction [Ovalbumin results in increased lymphocyte migration], in Nose (PMID 37195255)
- [Nanotubes, Carbon co-treated with Ovalbumin] results in increased lymphocyte migration, in Lung (PMID 25807359)
- [Ovalbumin co-treated with aluminum sulfate] results in increased lymphocyte migration, in Lung, Lymphocytes (PMID 38754639)
- [Ovalbumin co-treated with Particulate Matter] results in increased lymphocyte migration, in Lung, Lymphocytes (PMID 35335934)
- Ovalbumin results in increased lymphocyte migration, in Lung (PMID 25807359, 33640443)
- Ovalbumin results in increased lymphocyte migration, in Nose (PMID 37195255)
- STAT1 protein affects the reaction [[Nanotubes, Carbon co-treated with Ovalbumin] results in increased lymphocyte migration], in Lung (PMID 25807359)
- TLR2 protein affects the reaction [[Ovalbumin co-treated with aluminum sulfate] results in increased lymphocyte migration], in Lung, Lymphocytes (PMID 38754639)
- TLR2 protein affects the reaction [U 0126 inhibits the reaction [[Ovalbumin co-treated with aluminum sulfate] results in increased lymphocyte migration]], in Lung, Lymphocytes (PMID 38754639)
- U 0126 inhibits the reaction [[Ovalbumin co-treated with aluminum sulfate] results in increased lymphocyte migration], in Lung, Lymphocytes (PMID 38754639)
- Ovalbumin affects macrophage homeostasis, in Lung (PMID 33640443)
- Dexamethasone inhibits the reaction [[Ovalbumin co-treated with Particulate Matter] results in increased macrophage migration], in Lung, Macrophages (PMID 35335934)
- [Ovalbumin co-treated with aluminum sulfate] results in increased macrophage migration, in Lung, Lymphocytes (PMID 38754639)
- [Ovalbumin co-treated with Particulate Matter] results in increased macrophage migration, in Lung, Macrophages (PMID 35335934)
- TLR2 protein affects the reaction [[Ovalbumin co-treated with aluminum sulfate] results in increased macrophage migration], in Lung, Lymphocytes (PMID 38754639)
- TLR2 protein affects the reaction [U 0126 inhibits the reaction [[Ovalbumin co-treated with aluminum sulfate] results in increased macrophage migration]], in Lung, Lymphocytes (PMID 38754639)
- U 0126 inhibits the reaction [[Ovalbumin co-treated with aluminum sulfate] results in increased macrophage migration], in Lung, Lymphocytes (PMID 38754639)
- Olopatadine Hydrochloride inhibits the reaction [Ovalbumin results in increased mast cell degranulation], in Eye, Conjunctiva (PMID 31672514)
- Ovalbumin results in increased mast cell degranulation, in Eye, Conjunctiva (PMID 31672514)
- Quercetin inhibits the reaction [Ovalbumin results in increased mast cell degranulation], in Eye, Conjunctiva (PMID 31672514)
- [Dibutyl Phthalate co-treated with Ovalbumin] results in increased mast cell migration, in Skin (PMID 30551395)
- [Ovalbumin co-treated with bisphenol A] affects memory (PMID 31597243)
- [Ovalbumin co-treated with [Air Pollutants results in increased abundance of Ozone]] results in increased monocyte extravasation, in Pulmonary Alveoli (PMID 24188200)
- hydroxysafflor yellow A inhibits the reaction [Ovalbumin affects monocyte homeostasis], in Nose (PMID 37195255)
- Ovalbumin affects monocyte homeostasis, in Nose (PMID 37195255)
- 3'-O-(4-benzoyl)benzoyladenosine 5'-triphosphate promotes the reaction [Ovalbumin results in increased mucus secretion], in Lung (PMID 29545090)
- Adenosine Triphosphate promotes the reaction [Ovalbumin results in increased mucus secretion], in Lung (PMID 29545090)
- benzyloxycarbonyltyrosyl-valyl-alanyl-aspartic acid fluoromethyl ketone promotes the reaction [Ovalbumin results in increased mucus secretion], in Lung (PMID 29545090)
- Glyburide promotes the reaction [Ovalbumin results in increased mucus secretion], in Lung (PMID 29545090)
- [Ovalbumin co-treated with Aluminum Hydroxide] results in increased mucus secretion, in Lung (PMID 35481609)
- Ovalbumin results in increased mucus secretion, in Lung (PMID 29545090)
- [bisphenol A affects the susceptibility to Ovalbumin] which results in increased negative regulation of cell population proliferation, in Spleen (PMID 29737898)
- [bisphenol A affects the susceptibility to Ovalbumin] which results in increased negative regulation of corticosterone secretion, in Serum (PMID 29737898)
- [Ovalbumin co-treated with alpha-galactosylceramide] results in increased negative regulation of T-helper 17 type immune response, in Neck, Lymph Nodes, CD4-Positive T-Lymphocytes, Cells, Cultured (PMID 30803854)
- [ovalbumin-alum co-treated with Ovalbumin] results in increased negative regulation of T-helper 1 cell cytokine production, in CD4-Positive T-Lymphocytes (PMID 30481581)
- [[ovalbumin-alum co-treated with Ovalbumin] results in increased negative regulation of T-helper 1 cell cytokine production] which results in decreased expression of IFNG protein, in CD4-Positive T-Lymphocytes (PMID 30481581)
- Particulate Matter promotes the reaction [[ovalbumin-alum co-treated with Ovalbumin] results in increased negative regulation of T-helper 1 cell cytokine production], in CD4-Positive T-Lymphocytes (PMID 30481581)
- Particulate Matter promotes the reaction [[[ovalbumin-alum co-treated with Ovalbumin] results in increased negative regulation of T-helper 1 cell cytokine production] which results in decreased expression of IFNG protein], in CD4-Positive T-Lymphocytes (PMID 30481581)
- [Ovalbumin co-treated with alpha-galactosylceramide] results in increased negative regulation of T-helper 2 cell cytokine production, in Neck, Lymph Nodes, CD4-Positive T-Lymphocytes, Cells, Cultured (PMID 30803854)
- Ovalbumin results in increased neurotransmitter receptor internalization, in Olfactory Bulb, Neurons (PMID 34624383)
- [Ovalbumin results in increased neurotransmitter receptor internalization] which affects the localization of GRIA2 protein, in Olfactory Bulb, Neurons (PMID 34624383)
- Quinpirole inhibits the reaction [Ovalbumin results in increased neurotransmitter receptor internalization], in Olfactory Bulb, Neurons (PMID 34624383)
- Quinpirole inhibits the reaction [[Ovalbumin results in increased neurotransmitter receptor internalization] which affects the localization of GRIA2 protein], in Olfactory Bulb, Neurons (PMID 34624383)
- 2-(1,3-dimethyl-2,6-dioxo-1,2,3,6-tetrahydro-7H-purin-7-yl)-N-(4-isopropylphenyl)acetamide inhibits the reaction [[Ovalbumin co-treated with Formaldehyde] results in increased neutrophil extravasation], in Lung (PMID 23671638)
- [Air Pollutants results in increased abundance of Ozone] promotes the reaction [Ovalbumin results in increased neutrophil extravasation], in Pulmonary Alveoli (PMID 23747851, 24188200)
- [Dexamethasone co-treated with SB 239063] inhibits the reaction [[Air Pollutants results in increased abundance of Ozone] promotes the reaction [Ovalbumin results in increased neutrophil extravasation]], in Pulmonary Alveoli (PMID 24188200)
- [Ovalbumin co-treated with Formaldehyde] results in increased neutrophil extravasation, in Lung (PMID 23671638)
- Ovalbumin results in increased neutrophil extravasation, in Lung (PMID 29284473)
- Ovalbumin results in increased neutrophil extravasation, in Pulmonary Alveoli (PMID 23747851, 24188200, 25287866)
- [Ozone co-treated with Ovalbumin] results in increased neutrophil extravasation, in Lung (PMID 29499403)
- Ozone promotes the reaction [Ovalbumin results in increased neutrophil extravasation], in Lung (PMID 29284473)
- [SB 239063 co-treated with alpha-Tocopherol] inhibits the reaction [Ozone promotes the reaction [Ovalbumin results in increased neutrophil extravasation]], in Lung (PMID 29284473)
- SB 239063 inhibits the reaction [Ovalbumin results in increased neutrophil extravasation], in Pulmonary Alveoli (PMID 25287866)
- SB 239063 inhibits the reaction [Ozone promotes the reaction [Ovalbumin results in increased neutrophil extravasation]], in Lung (PMID 29284473)
- [[Air Pollutants results in increased abundance of Particulate Matter] which co-treated with Ovalbumin] results in increased neutrophil migration, in Lung (PMID 36068749)
- Dexamethasone inhibits the reaction [[Ovalbumin co-treated with Particulate Matter] results in increased neutrophil migration], in Lung, Neutrophils (PMID 35335934)
- lipoxin A4 inhibits the reaction [Ovalbumin results in increased neutrophil migration], in Lung, Neutrophils (PMID 34537180)
- [Ovalbumin co-treated with aluminum sulfate] results in increased neutrophil migration, in Lung, Lymphocytes (PMID 38754639)
- [Ovalbumin co-treated with Particulate Matter] results in increased neutrophil migration, in Lung, Neutrophils (PMID 35335934)
- Ovalbumin results in increased neutrophil migration, in Lung, Neutrophils (PMID 34537180)
- TLR2 protein affects the reaction [[Ovalbumin co-treated with aluminum sulfate] results in increased neutrophil migration], in Lung, Lymphocytes (PMID 38754639)
- TLR2 protein affects the reaction [U 0126 inhibits the reaction [[Ovalbumin co-treated with aluminum sulfate] results in increased neutrophil migration]], in Lung, Lymphocytes (PMID 38754639)
- U 0126 inhibits the reaction [[Ovalbumin co-treated with aluminum sulfate] results in increased neutrophil migration], in Lung, Lymphocytes (PMID 38754639)
- Ovalbumin affects nitric oxide metabolic process, in Lung (PMID 33146439)
- [Ovalbumin affects nitric oxide metabolic process] which results in increased abundance of Nitric Oxide, in Lung (PMID 33146439)
- syringin inhibits the reaction [[Ovalbumin affects nitric oxide metabolic process] which results in increased abundance of Nitric Oxide], in Lung (PMID 33146439)
- Ovalbumin results in decreased olfactory behavior (PMID 34624383)
- Ovalbumin results in increased positive regulation of apoptotic process, in Nasal Mucosa (PMID 34624383)
- Quinpirole inhibits the reaction [Ovalbumin results in increased positive regulation of apoptotic process], in Olfactory Bulb (PMID 34624383)
- bisphenol A promotes the reaction [Ovalbumin results in increased positive regulation of B cell chemotaxis], in Nasal Mucosa (PMID 35533451)
- Ovalbumin results in increased positive regulation of B cell chemotaxis, in Nasal Mucosa (PMID 35533451)
- [Dibutyl Phthalate co-treated with Ovalbumin] results in increased positive regulation of calcium ion import, in Lung, Neurons (PMID 38157815)
- olcegepant inhibits the reaction [[Dibutyl Phthalate co-treated with Ovalbumin] results in increased positive regulation of calcium ion import], in Lung, Neurons (PMID 38157815)
- ginsenoside Re promotes the reaction [[Ovalbumin co-treated with Lipopolysaccharides] results in increased positive regulation of cell population proliferation], in Spleen, Leukocytes (PMID 17193304)
- ginsenoside Re promotes the reaction [Ovalbumin results in increased positive regulation of cell population proliferation], in Spleen, Leukocytes (PMID 17193304)
- notoginsenoside R1 promotes the reaction [[Ovalbumin co-treated with Lipopolysaccharides] results in increased positive regulation of cell population proliferation], in Spleen, Leukocytes (PMID 17193304)
- notoginsenoside R1 promotes the reaction [Ovalbumin results in increased positive regulation of cell population proliferation], in Spleen, Leukocytes (PMID 17193304)
- [Ovalbumin co-treated with Lipopolysaccharides] results in increased positive regulation of cell population proliferation, in Spleen, Leukocytes (PMID 17193304)
- Ovalbumin results in increased positive regulation of cell population proliferation, in Spleen, Leukocytes (PMID 17193304)
- 1-(4-(6-bromobenzo(1,3)dioxol-5-yl)-3a,4,5,9b-tetrahydro-3H-cyclopenta(c)quinolin-8-yl)ethanone inhibits the reaction [Ovalbumin results in increased positive regulation of eosinophil chemotaxis], in Nasal Mucosa (PMID 35533451)
- [Antigens, Bacterial co-treated with Ovalbumin] results in increased positive regulation of eosinophil chemotaxis, in Lung (PMID 29067999)
- bisphenol A inhibits the reaction [1-(4-(6-bromobenzo(1,3)dioxol-5-yl)-3a,4,5,9b-tetrahydro-3H-cyclopenta(c)quinolin-8-yl)ethanone inhibits the reaction [Ovalbumin results in increased positive regulation of eosinophil chemotaxis]], in Nasal Mucosa (PMID 35533451)
- bisphenol A promotes the reaction [Ovalbumin results in increased positive regulation of eosinophil chemotaxis], in Nasal Mucosa (PMID 35533451)
- MYD88 gene mutant form inhibits the reaction [[Antigens, Bacterial co-treated with Ovalbumin] results in increased positive regulation of eosinophil chemotaxis], in Lung, Endothelial Cells (PMID 29067999)
- MYD88 gene mutant form inhibits the reaction [[Ovalbumin co-treated with IL33 protein] results in increased positive regulation of eosinophil chemotaxis], in Lung (PMID 29067999)
- [Ovalbumin co-treated with IL33 protein] results in increased positive regulation of eosinophil chemotaxis, in Lung (PMID 29067999)
- Ovalbumin results in increased positive regulation of eosinophil chemotaxis, in Nasal Mucosa (PMID 34624383, 35533451)
- Benzofurans analog inhibits the reaction [Ovalbumin results in increased positive regulation of eosinophil extravasation], in Lung (PMID 30696844)
- [Dibutyl Phthalate co-treated with Ovalbumin] results in increased positive regulation of eosinophil extravasation, in Lung (PMID 38157815)
- geraniol inhibits the reaction [Ovalbumin results in increased positive regulation of eosinophil extravasation], in Lung (PMID 27117312)
- Melatonin inhibits the reaction [Ozone promotes the reaction [Ovalbumin results in increased positive regulation of eosinophil extravasation]], in Lung (PMID 34146326)
- montelukast inhibits the reaction [Ovalbumin results in increased positive regulation of eosinophil extravasation], in Lung (PMID 30696844)
- MYD88 gene mutant form inhibits the reaction [[Ovalbumin co-treated with Dust] results in increased positive regulation of eosinophil extravasation], in Lung (PMID 26882889)
- nonylphenol promotes the reaction [[Ovalbumin co-treated with Aluminum Hydroxide] results in increased positive regulation of eosinophil extravasation], in Nasal Mucosa (PMID 36029577)
- olcegepant inhibits the reaction [[Dibutyl Phthalate co-treated with Ovalbumin] results in increased positive regulation of eosinophil extravasation], in Lung (PMID 38157815)
- [ovalbumin-alum co-treated with Ovalbumin] results in increased positive regulation of eosinophil extravasation, in Serum (PMID 30481581)
- [Ovalbumin co-treated with Acrolein] results in increased positive regulation of eosinophil extravasation, in Lung (PMID 30608172)
- [Ovalbumin co-treated with Aluminum Hydroxide] results in increased positive regulation of eosinophil extravasation, in Nasal Mucosa (PMID 36029577)
- [Ovalbumin co-treated with Benzo(a)pyrene] results in increased positive regulation of eosinophil extravasation, in Jejunum (PMID 37267060)
- [Ovalbumin co-treated with bisphenol A] results in increased positive regulation of eosinophil extravasation, in Lung (PMID 29737898)
- [Ovalbumin co-treated with Dust] results in increased positive regulation of eosinophil extravasation, in Lung (PMID 26882889)
